ModelSEED biochemistry: reactions without an EC number (Primary Database) (part 92 of 108)

21104 reactions.

H2O + UDP-2-N-[(3R)-3-hydroxydodecanoyl]-3-N-[(3R)-3-hydroxyhexanoyl]-alpha-3-amino-3-deoxy-D-glucosamine => 2 H+ + UMP + lipid X (Brucella)
  unnamed reaction, rxn57202; MetaCyc RXN2B4Q-51
2 beta-L-Rha-(1->4)-alpha-D-GlcNAc-(1->P->6)-alpha-D-Glc-(1->2)-beta-D-Glc-(1->3)-alpha-D-GlcNAc-PP-Und <=> H+ + Bactoprenyl diphosphate + Escherichia coli serotype O:152 O antigen
  unnamed reaction, rxn57203; MetaCyc RXN-22148; not balanced as written (MI:C:34/H:55/N:2/O:27/P:1/R:1|CI:-1)
ATP + L-Glutamate + Isochorismate <=> PPi + AMP + H+ + isochorismoyl-L-glutamate
  unnamed reaction, rxn57204; dG'0 -7.1 +/- 0.7 kcal/mol (eQuilibrator); MetaCyc RXN-22683
NADP + 17-O-Acetylnorajmaline <=> NADPH + H+ + (20alphaS)-19,20--dihydrovomilenine
  unnamed reaction, rxn57205; MetaCyc RXN-19994
PPi + (2S)-4-propylidenepyrrolidine-2-carboxy-adenylate => ATP + (2S)-4-propylidenepyrrolidine-2-carboxylate
  unnamed reaction, rxn57206; MetaCyc RXN-23233; not balanced as written (MI:-:1)
H2O + 1-octadecanoyl-2-(5Z,8Z,11Z,14Z)-eicosatetraenoyl-sn-glycero-3-phospho-1D-myo-inositol 4,5-bisphosphate => H+ + Ins(1,4,5)P3 + 1-octadecanoyl-2-(5Z,8Z,11Z,14Z-eicosatetraenoyl)-sn-glycerol
  unnamed reaction, rxn57207; MetaCyc RXN-20538
H2O + HYXN + Acceptor <=> XAN + Donor-H2
  unnamed reaction, rxn57208; MetaCyc RXN-21065; not balanced as written (CPDFORMERROR)
H2O + Diphosphoryl hexaacyl lipid A => H+ + (3R)-3-(tetradecanoyloxy)tetradecanoate + 4-acylated lipid A (Salmonella)
  unnamed reaction, rxn57209; dG'0 -7.2 +/- 0.6 kcal/mol (eQuilibrator); MetaCyc RXN1R65-48
dTDP-rhamnose + alpha-D-GlcNAc-(1->4)-beta-D-Gal-(1->3)-GalNAc-PP-Und <=> H+ + dTDP + alpha-L-Rha-(1->4)-alpha-D-GlcNAc-(1->4)-beta-D-Gal-(1->3)-GalNAc-PP-Und
  unnamed reaction, rxn57210; dG'0 -4.0 +/- 0.7 kcal/mol (eQuilibrator); MetaCyc RXN-22126
H2O + L-fucono-1,4-lactone => H+ + L-Fuconate
  unnamed reaction, rxn57211; dG'0 -5.9 +/- 0.6 kcal/mol (eQuilibrator); MetaCyc RXN-22639
2 O2 + Protein-Tyrosines <=> H2O2 + H+ + 6-hydroxydopa quinone
  unnamed reaction, rxn57212; MetaCyc RXN-16454
dihydroprecondylocarpine acetate <=> dihydroprecondylocarpine acetate (enamine form)
  unnamed reaction, rxn57213; MetaCyc RXN-19977
dGTP + 2 Hydrogen oxide => H2O + H+ + 8-Oxo-dGTP
  unnamed reaction, rxn57214; MetaCyc RXN-11410
NADP + hexylmalonyl-CoA <=> NADPH + CO2 + (2E)-Octenoyl-CoA
  unnamed reaction, rxn57215; MetaCyc RXN-23210
H2O + L-1-phosphatidyl-inositols <=> Fatty-Acids + a 2-acyl-sn-glycero-3-phospho-D-myo-inositol
  unnamed reaction, rxn57216; MetaCyc RXN-20520
Palmitoleoyl-lipid <=> a [phospholipid]-palmitelaidate
  unnamed reaction, rxn57217; MetaCyc RXN-21043
H2O + Acceptor + ferroheme o <=> Donor-H2 + ferroheme i
  unnamed reaction, rxn57218; MetaCyc RXN-18428; not balanced as written (CPDFORMERROR)
C15812 <=> Persulfurated-L-cysteine-desulfurases
  unnamed reaction, rxn57219; MetaCyc RXN-21565, RXN-22697; not balanced as written (MI:C:-1/H:-1/N:-1/O:-1)
Glyceraldehyde3-phosphate + 6-deoxy-6-sulfo-D-fructose <=> beta-D-Fructose 6-phosphate + (2S)-2-hydroxy-3-oxopropane 1-sulfonate
  unnamed reaction, rxn57220; dG'0 -0.4 +/- 0.3 kcal/mol (eQuilibrator); MetaCyc RXN-22106
2 NADPH + 2 H+ + Nitrofurazone => H2O + 2 NADP + (E)-{[5-(hydroxyamino)furan-2-yl]methylidene}aminourea
  unnamed reaction, rxn57221; MetaCyc RXN-22622
GDP-mannose + [beta-D-Man-(1->2)-alpha-D-Man-(1->2)-alpha-D-Man-(1->3)]n-alpha-D-Man-(1->3)-alpha-D-Man-(1->3)-alpha-D-Man-(1->3)-alphaGlcNAc-PP-Und <=> GDP + H+ + alpha-D-Man-(1->3)-[alpha-D-Man-(1->3)-beta-D-Man-(1->2)-alpha-D-Man-(1->2)]n-alpha-D-Man-(1->3)-alpha-D-Man-(1->3)-alpha-D-Man-(1->3)-alphaGlcNAc-PP-Und
  unnamed reaction, rxn57222; MetaCyc RXN-22103; not balanced as written (MI:H:1/O:1)
H2O2 + L-Cysteine-Desulfurases <=> H2O + peroxiredoxin-(S-hydroxycysteine)
  unnamed reaction, rxn57223; MetaCyc RXN-22618
GDP-mannose + Phycite <=> GDP + H+ + 4-O-(beta-D-mannosyl)-erythritol
  unnamed reaction, rxn57224; MetaCyc RXN-23181
S-Adenosyl-L-methionine + pseudopederin <=> S-Adenosyl-homocysteine + H+ + Pederin
  unnamed reaction, rxn57225; MetaCyc RXN-20492
NADPH + O2 + phenylarsonous acid => H2O + NADP + phenylarsonate
  unnamed reaction, rxn57226; MetaCyc RXN-21017
D-Methionine + CPD-17926 <=> D-Alanine + a nascent peptidoglycan with (L-alanyl-gamma-D-glutamyl-meso-2,6-diaminopimeloyl-D-methionine) tetrapeptide
  unnamed reaction, rxn57227; MetaCyc RXN-21536
2 Acetyl-CoA + alpha-Neu5Ac-(2->6)-beta-D-Gal-(1->6)-beta-D-Glcl-(1->3)-beta-D-Gal-(1->3)-alpha-D-GalNAc-PP-Und <=> 2 CoA + alpha-Neu5,7,9Ac3-(2->6)-beta-D-Gal-(1->6)-beta-D-Glcl-(1->3)-beta-D-Gal-(1->3)-alpha-D-GalNAc-PP-Und
  unnamed reaction, rxn57228; MetaCyc RXN-22082
all-trans-Hexaprenyl diphosphate + 1,4-Dihydroxy-6-naphthoate => PPi + 6-carboxydemethylmenaquinol-6
  unnamed reaction, rxn57229; MetaCyc RXN-22599
S-Adenosyl-L-methionine + Obtusifoliol <=> S-Adenosyl-homocysteine + H+ + 4alpha,14alpha-dimethyl-porifersta-8,25(27)-dienol
  unnamed reaction, rxn57230; MetaCyc RXN-13896
NADP + 4alpha-methyl-cholesta-8-enol <=> NADPH + H+ + 4alpha-methyl-cholesta-8,14-dienol
  unnamed reaction, rxn57231; MetaCyc RXN-20439
UDP-quinovose + gitoxigenin <=> UDP + H+ + gitoxigenin 3-O-beta-D-quinovoside
  unnamed reaction, rxn57232; dG'0 -2.1 +/- 0.5 kcal/mol (eQuilibrator); MetaCyc RXN-20985
ATP + NH3 + 3-Hydroxy-L-glutamate <=> PPi + AMP + H+ + (3R)-3-hydroxy-L-glutamine
  unnamed reaction, rxn57233; dG'0 -5.2 +/- 0.6 kcal/mol (eQuilibrator); MetaCyc RXN-21519
2 alpha-D-Galf-(1->4)-alpha-D-Gal-(1->3)-beta-D-ManNAc-(1->6)-beta-D-Galf-(1->3)-alpha-D-GlcNAc-PP-Und <=> H+ + Bactoprenyl diphosphate + Escherichia coli serotype O:85 O antigen
  unnamed reaction, rxn57234; MetaCyc RXN-22067; not balanced as written (MI:C:34/H:55/N:2/O:25/R:1)
Undecaprenyl diphospho N-acetyl-glucosamine + GDP-beta-L-fucose <=> GDP + H+ + beta-L-Fuc-(1->3)-alpha-D-GlcNAc-PP-Und
  unnamed reaction, rxn57235; dG'0 -2.1 +/- 0.6 kcal/mol (eQuilibrator); MetaCyc RXN-22579
3 O2 + 5 H+ + 6 FERROCYTOCHROME-B5 + cyclolaudenol <=> 4 H2O + 6 FERRICYTOCHROME-B5 + 4beta-carboxycyclolaudenol
  unnamed reaction, rxn57236; MetaCyc RXN-13879
a peptidoglycan internal segment (E. faecium, tetrapeptide) + a nascent peptidoglycan (E. faeciums) <=> D-Alanine + a peptidoglycan with D,D cross-link (E. faecium)
  unnamed reaction, rxn57237; MetaCyc RXN-11351
ADP-6''-amino-6''-deoxy-D-glycero-alpha-D-galacto-heptose + 3-N-methylgalacamine <=> ADP + H+ + 2'-epi-hygromycin C
  unnamed reaction, rxn57238; MetaCyc RXN-23142
Malonyl-CoA + 3beta,14beta,21-trihydroxy-5beta-pregnane-20-one <=> CoA + 3beta,14beta-dihydroxy-5beta-pregnane-20-one-21-O-malonylhemiester
  unnamed reaction, rxn57239; dG'0 0.7 +/- 0.6 kcal/mol (eQuilibrator); MetaCyc RXN-20960
Acceptor + a 1-hydroxy-3-oxo steroid <=> Donor-H2 + a steroid 1,3-dione
  unnamed reaction, rxn57240; MetaCyc RXN-21499; not balanced as written (CPDFORMERROR)
beta-D-glucosyl ditrans,octacis-undecaprenyl phosphate + alpha-D-Man-(1->2)-alpha-D-Man-(1->2)-beta-D-Man-(1->3)-GlcNAc-PP-undecaprenol <=> H+ + di-trans,poly-cis-Undecaprenyl phosphate + alpha-D-Man-(1->2)-alpha-D-Man-(1->2)-[alpha-D-Glc-(1->3))]-beta-D-Man-(1->3)-alpha-D-GlcNAc-PP-Und
  formation of Escherichia coli O:44 O antigen, rxn57241; MetaCyc RXN-22050
5-oxo-L-lysine => H2O + H+ + 5-(aminomethyl)-3,4-dihydro-2H-pyrrole-2-carboxylate
  unnamed reaction, rxn57242; MetaCyc RXN-22542
Inositol 3-phosphate + CDP-2,3-bis-O-sesterterpanyl-sn-glycerol <=> CMP + H+ + 2,3-bis-O-sesterterpanyl-sn-glycero-1-phospho-1'-myo-inositol 3-phosphate
  unnamed reaction, rxn57243; MetaCyc RXN-23126
Ribonucleoside-Triphosphates + Single-Stranded-DNAs <=> PPi + ssDNA-RNA-primer-hybrid
  unnamed reaction, rxn57244; MetaCyc RXN0-5021; not balanced as written (MI:C:10/H:15/O:19/P:4/R:2|CI:-5)
ACYL-COA + 4,8-sphingadienine <=> CoA + H+ + Sphinga-4E-8E-dienine-Ceramides
  unnamed reaction, rxn57245; MetaCyc RXN-20405
ATP + CoA + 3-[(3aS,4S,5R,7aS)-5-hydroxy-7a-methyl-1-oxo-octahydro-1H-indene-4-carboxylate <=> PPi + AMP + 3-[(3aS,4S,5R,7aS)-5-hydroxy-7a-methyl-1-oxo-octahydro-1H-indene-4-carboxyl-CoA
  unnamed reaction, rxn57246; dG'0 -2.8 +/- 0.4 kcal/mol (eQuilibrator); MetaCyc RXN-21481
2 alpha-D-Tyv-(1->3)-alpha-D-Man-(1->4)-alpha-L-Rha-(1->3)-alpha-D-Gal-di-trans,octa-cis-undecaprenyl diphosphate + alpha-D-Tyv-(1->3)-beta-D-Man-(1->4)-alpha-L-Rha-(1->3)-alpha-D-Gal-PP-Und <=> 2 H+ + 2 Bactoprenyl diphosphate + Salmonella enterica serotype O:9,O:46,O:27 O antigen
  unnamed reaction, rxn57247; MetaCyc RXN-22035; not balanced as written (MI:H:-1/R:1)
Acetyl-CoA + deacetyl-hectochlorin <=> CoA + hectochlorin
  unnamed reaction, rxn57248; dG'0 1.7 +/- 0.6 kcal/mol (eQuilibrator); MetaCyc RXN-23069
O2 + Reduced flavin + an ultra-long-chain fatty acid <=> H2O + Flavin + an ultra-long-chain omega-hydroxy fatty acid
  unnamed reaction, rxn57249; MetaCyc RXN-20389; not balanced as written (CI:-1)
core oligosaccharide-lipid A (E. coli K-12 core type) (no GlcNAc) + a 1-palmitoyl-2-acyl-sn-glycerol 3-phosphate <=> 2-Acyl-sn-glycerol-3-phosphates + a hepta-acylated core oligosaccharide lipid A (E. coli K-12 type)
  unnamed reaction, rxn57250; MetaCyc RXN-20916
UDP-glucose + guaiacol O-beta-D-xylopyranosyl-(1->6)-O-beta-D-glucopyranoside <=> UDP + H+ + guaiacol 2-O-beta-D-glucopyranosyl-(1 -> 2)-[O-beta-D-xylopyranosyl-(1 -> 6)]-O-beta-D-glucopyranoside
  guaiacyl-xylopyranosyl-glucopyranoside glucosyltransferase, rxn57251; dG'0 -1.4 +/- 0.6 kcal/mol (eQuilibrator); MetaCyc RXN18C3-59
ATP + CoA + 8-methylnonanoate <=> ADP + Phosphate + 8-methylnonanoyl-coA
  unnamed reaction, rxn57252; dG'0 -0.3 +/- 1.5 kcal/mol (dGPredictor); MetaCyc RXN-21450
3-phosphoadenylylsulfate + Dermatan-sulfate-L-IdoA2S <=> Adenosine 3-5-bisphosphate + H+ + Dermatan-Sulfate
  unnamed reaction, rxn57253; MetaCyc RXN-22504; not balanced as written (MI:H:-2/O:6/S:2|CI:-2)
H2O + (13S,14S)-epoxy-(4Z,7Z,9E,11E,16Z,19Z)-docosahexaenoate <=> maresin 1
  unnamed reaction, rxn57254; dG'0 3.8 +/- 0.7 kcal/mol (eQuilibrator); MetaCyc RXN-23020
H+ + (4S)-2-[(S)-[(2R)-2-amino-2-phenylacetamido](carboxylato)methyl]-5,5-dimethyl-1,3-thiazolidine-4-carboxylate => H2O + Ampicillin
  unnamed reaction, rxn57255; MetaCyc RXN-20894
Isovaleryl-CoA + sucrose mono-4-isovalerate <=> CoA + sucrose-2,4-diisovalerate
  sucrose-4-isovalerate 2-isovaleroyltransferase, rxn57256; dG'0 0.2 +/- 0.6 kcal/mol (eQuilibrator); MetaCyc RXN18C3-42
H2O + Acceptor + cholest-dien-3-one <=> Donor-H2 + 25-hydroxycholest-1,4-dien-3-one
  unnamed reaction, rxn57257; MetaCyc RXN-21429; not balanced as written (CPDFORMERROR)
H2O + Arabinoxylan <=> L-Arabinofuranose + 1-4-beta-Xylan
  unnamed reaction, rxn57258; MetaCyc RXN-21997; not balanced as written (MI:C:-10/H:-16/O:-8)
O2 + L-Tryptophan + Tetrahydropteridine <=> 5-HTP + a 4a-hydroxytetrahydropteridine
  unnamed reaction, rxn57259; MetaCyc TRYPTOPHAN-5-MONOOXYGENASE-RXN; not balanced as written (MI:C:3/H:6/N:1/O:3/R:1)
CMP-KDO + a lipid IVA <=> CMP + H+
  unnamed reaction, rxn57260; MetaCyc RXN-22486; not balanced as written (MI:C:-36/H:-53/N:-2/O:-30/P:-2/R:-4|CI:5)
NAD => NADP
  unnamed reaction, rxn57261; dG'0 -211.2 +/- 2.1 kcal/mol (dGPredictor); MetaCyc RXN-22999; not balanced as written (MI:H:-1/O:3/P:1|CI:-2)
H2O + Core1 <=> beta-D-Galactopyranosyl-(1->3)-N-acetyl-D-galactosamine + Protein-L-serine-or-L-threonine
  unnamed reaction, rxn57262; MetaCyc 3.2.1.97-RXN
Sphingoid + 30-hydroxytriacontanoyl-CoA <=> CoA + H+ + N-(30-hydroxytriacontanoyl)-sphing-4-enine
  unnamed reaction, rxn57263; dG'0 -6.7 +/- 0.5 kcal/mol (eQuilibrator); MetaCyc RXN-20356
Sucrose + Decanoyl-CoA <=> CoA + sucrose mono-4-decanoate
  sucrose 4-decanoyltransferase, rxn57264; MetaCyc RXN18C3-27
Isobutyryl-CoA + ETF-Oxidized <=> Methacrylyl-CoA + ETF-Reduced
  isobutyryl-CoA dehydrogenase, rxn57265; MetaCyc MEPROPCOA-FAD-RXN
O2 + Ferruginol + Reduced flavin <=> H2O + H+ + Flavin + pisiferol
  unnamed reaction, rxn57266; MetaCyc RXN-21384
O2 + 2 H+ + Androstenedione + 2 Reduced-adrenal-ferredoxins <=> H2O + 4-Androsten-11beta-ol-3,17-dione + 2 Oxidized-adrenal-ferredoxins
  unnamed reaction, rxn57267; MetaCyc RXN-21980
GSH + 4,6-bis(glutathion-S-yl)-2,5-dichloroisophthalonitril <=> H+ + Cl- + 2,4,6-tris(glutathion-S-yl)-5-chloroisophthalonitril
  unnamed reaction, rxn57268; MetaCyc RXN-22467
FADH2 + trans-2,3-dehydroadipyl-coA => FAD + Adipyl-CoA
  unnamed reaction, rxn57269; MetaCyc RXN-22975
H2O + beta1-tomatine <=> beta-D-Glucose + gamma-tomatine
  unnamed reaction, rxn57270; dG'0 -3.1 +/- 0.5 kcal/mol (eQuilibrator); MetaCyc RXN18C3-17
O2 + 2 H+ + Fenuron + 2 Reduced-ferredoxins <=> H2O + Formaldehyde + 2 Oxidized-ferredoxins + 1-methyl-3-phenylurea
  unnamed reaction, rxn57271; MetaCyc RXN-21364
UDP-glucose + alpha-D-GalNAc-(1->3)-alpha-D-GalNAc-diphospho-ditrans,octacis-undecaprenol <=> UDP + H+ + alpha-D-Glc-(1->4)-alpha-D-GalNAc-(1->3)-alpha-D-GalNAc-diphospho-ditrans,octacis-undecaprenol
  unnamed reaction, rxn57272; dG'0 -1.4 +/- 0.6 kcal/mol (eQuilibrator); MetaCyc RXN-21964
O2 + ms2i6A + Donor-H2 <=> H2O + Acceptor + N6-[(2E)-4-hydroxy-3-methylbut-2-en-1-yl]-2-(methylsulfanyl)adenosine37 in tRNA
  2-methylthio-cis-ribozeatin hydroxylase activity, rxn57273; MetaCyc RXN-10751; not balanced as written (CPDFORMERROR)
H2O + alpha-1,2-D-mannobiose <=> 2 D-Mannose
  unnamed reaction, rxn57274; MetaCyc RXN-22444
H2O + Protein-L-Arginines <=> Urea + a [protein]-L-ornithine
  unnamed reaction, rxn57275; MetaCyc RXN-22954
O2 + H+ + Cl- + FADH2 + naphthomycin E => 2 H2O + FAD + naphthomycin A
  unnamed reaction, rxn57276; MetaCyc RXN-20303
H2O + Alpha-linolenoyl-groups <=> 2 H+ + Linolenate + RH
  unnamed reaction, rxn57277; MetaCyc RXN-23518; not balanced as written (CI:1)
S-Adenosyl-L-methionine + TRIMBOA-beta-D-glucoside <=> S-Adenosyl-homocysteine + H+ + DIM2BOA-beta-D-glucoside
  2.1.1.M64, rxn57278; MetaCyc RXN-20781
NADP + Deoxycholate <=> NADPH + H+ + 12-dehydrodeoxycholate
  unnamed reaction, rxn57279; dG'0 2.2 +/- 0.4 kcal/mol (eQuilibrator); MetaCyc RXN-21346
UDP-glucose + N-Acetyl-alpha-D-galactosaminyl-diphospho-ditrans,octacis-undecaprenol <=> UDP + H+ + beta-D-Glc-(1->3)-alpha-D-GalNAc-PP-Und
  unnamed reaction, rxn57280; dG'0 -1.4 +/- 0.6 kcal/mol (eQuilibrator); MetaCyc RXN-21948
NADP + an (R)-isoflavanone <=> NADPH + H+ + Isoflavones
  unnamed reaction, rxn57281; MetaCyc RXN-22414
S-Adenosyl-L-methionine + 19-Chloroproansamitocin <=> S-Adenosyl-homocysteine + H+ + 20-O-Methyl-19-chloroproansamitocin
  unnamed reaction, rxn57282; MetaCyc RXN-22935
S-Adenosyl-L-methionine + prostreptovaricin <=> S-Adenosyl-homocysteine + H+ + 3-methylprostreptovaricin
  unnamed reaction, rxn57283; MetaCyc RXN-20259
O2 + Eicosapentaenoic acid + Reduced flavin <=> H2O + H+ + Flavin + 17,18-epoxy-(5Z,8Z,11Z,14Z)-eicosatetraenoate
  unnamed reaction, rxn57284; MetaCyc RXN-23496
H+ + Selenophosphate + a 5-methylaminomethyl-2-(S-geranyl)thiouridine34 in tRNA <=> (2E)-thiogeraniol + a 5-methylaminomethyl-2-(Se-phospho)selenouridine34 in tRNA
  unnamed reaction, rxn57285; MetaCyc RXN-20756
H2O + ATP + a DNA:RNA duplex <=> ADP + Phosphate + RNA-Holder + Single-Stranded-DNAs
  unnamed reaction, rxn57286; MetaCyc RXN0-7388; not balanced as written (CPDFORMERROR)
Succinyl-CoA + beta-D-Glc-(1->3)-beta-D-Glc-(1->6)-beta-D-Glc-(1->6)-beta-D-Glc-(1->4)-6-O-acetyl-beta-D-Glc-(1->4)-beta-D-Glc-(1->3)-alpha-D-Gal-PP-Und <=> CoA + 6-O-succinoyl-beta-D-Glc-(1->3)-beta-D-Glc-(1->6)-beta-D-Glc-(1->6)-beta-D-Glc-(1->4)-6-O-acetyl-beta-D-Glc-(1->4)-beta-D-Glc-(1->3)-alpha-D-Gal-PP-Und
  unnamed reaction, rxn57287; MetaCyc RXN-21329
NAD-P-OR-NOP + 5-METHYL-THF-GLU-N <=> H+ + METHYLENE-THF-GLU-N + NADH-P-OR-NOP
  unnamed reaction, rxn57288; MetaCyc 1.5.1.20-RXN
GDP-beta-L-fucose + N-Acetyl-alpha-D-galactosaminyl-diphospho-ditrans,octacis-undecaprenol <=> GDP + H+ + alpha-L-Fuc-(1->3)-alpha-D-GalNAc-PP-Und
  unnamed reaction, rxn57289; dG'0 -2.1 +/- 0.6 kcal/mol (eQuilibrator); MetaCyc RXN-21932
4 NO => O2 + 2 Nitrous oxide
  unnamed reaction, rxn57291; MetaCyc RXN-22905
O2 + Eicosapentaenoic acid => leukotriene B5
  unnamed reaction, rxn57292; MetaCyc RXN-23479
H2O + (4-nitrophenyl) hexadecanoate => H+ + Palmitate + PNP
  unnamed reaction, rxn57293; MetaCyc RXN-20739
Acetyl-CoA + alpha-L-Fuc-(1->3)-alpha-D-Glc-PP-Und <=> CoA + 2/3-O-Ac-alpha-L-Fuc-(1->3)-alpha-D-Glc-PP-Und
  unnamed reaction, rxn57294; dG'0 1.7 +/- 0.6 kcal/mol (eQuilibrator); MetaCyc RXN0-7342
UDP-glucose + beta-D-FucNAc-(1->6)-alpha-D-Glc-(1->4)-alpha-D-GalNAc-(1->3)-alpha-D-GlcNAc-PP-undecaprenol <=> UDP + H+ + beta-D-Glc-(1->2)-beta-D-Fuc3NAc-(1->6)-alpha-D-Glc-(1->4)-alpha-D-GalNAc-(1->3)-alpha-D-GlcNAc-PP-undecaprenol
  unnamed reaction, rxn57295; dG'0 -1.4 +/- 0.6 kcal/mol (eQuilibrator); MetaCyc RXN-21916
H2O + (R)-S-adenosyl-L-methionine <=> L-Methionine + H+ + Adenosine
  unnamed reaction, rxn57296; MetaCyc RXN-19155
H2O + Luteolin 7-O-glucoside <=> D-Glucose + H+ + Luteolin
  unnamed reaction, rxn57297; MetaCyc RXN-22889
H2O + 13(S)-HODE => 2 GSH + 13(S)-HPODE
  unnamed reaction, rxn57298; MetaCyc RXN-23460; not balanced as written (MI:C:-20/H:-30/N:-6/O:-12/S:-2|CI:2)
GTP + a diphospho-5'-ribonucleotide-[mRNA] <=> PPi + G5-pppR-mRNAs
  unnamed reaction, rxn57299; MetaCyc MRNA-GUANYLYLTRANSFERASE-RXN
H+ + Molybdopterin + W-molybdopterin cofactor => H2O + bis(tungstenpterin) cofactor
  unnamed reaction, rxn57300; MetaCyc RXN-21296
CDP-ribitol + alpha-D-Gal-(1->3)-alpha-L-FucNAm-(1->3)-alpha-D-GlcNAc-PP-undecaprenol <=> CMP + H+ + D-Rib-ol-5P-(O->6)-alpha-D-Gal-(1->3)-alpha-L-FucNAm-(1->3)-alpha-D-GlcNAc-PP-Und
  unnamed reaction, rxn57301; MetaCyc RXN-21899
O2 + L-2-amino-8-hydroxyoctanoate => H2O + H+ + L-2-aminooctanedioate
  unnamed reaction, rxn57302; MetaCyc RXN-16674
S-Adenosyl-L-methionine + GDGT-2 <=> S-Adenosyl-homocysteine + H+ + BDGT-2
  unnamed reaction, rxn57303; MetaCyc RXN-22871
(-)-trans-Carveol + a mycofactocinone <=> Carvol + a mycofactocinol
  unnamed reaction, rxn57304; MetaCyc RXN-9400
O2 + 2 H+ + 8,11,14-Icosatrienoate + 2 FERROCYTOCHROME-B5 <=> 2 H2O + Arachidonate + 2 FERRICYTOCHROME-B5
  unnamed reaction, rxn57305; MetaCyc RXN-23441
(+)-trans-Carveol + a mycofactocinone <=> (+)-(S)-Carvone + a mycofactocinol
  (+)-trans-carveol dehydrogenase, rxn57306; MetaCyc RXN-9947
Glycerophosphoglycerol + 2-ACYL-GPE <=> Glycerophosphoethanolamine + Lysophosphatidylglycerols
  unnamed reaction, rxn57307; MetaCyc RXN0-7122; not balanced as written (CPDFORMERROR)
5-phosphomevalonate <=> H2O + trans-anhydromevalonate 5-phosphate
  unnamed reaction, rxn57308; dG'0 0.7 +/- 0.7 kcal/mol (eQuilibrator); MetaCyc RXN-21277
dTDP-rhamnose + alpha-D-Gal-(1->3)-alpha-D-GlcNAc-diphospho-ditrans,octacis-undecaprenol <=> H+ + dTDP + alpha-L-Rha-(1->2)-alpha-D-Gal-(1->3)-alpha-D-GlcNAc-PP-Und
  unnamed reaction, rxn57309; dG'0 -4.0 +/- 0.7 kcal/mol (eQuilibrator); MetaCyc RXN-21884
2 beta-D-GlcNAc46Pyr-(1->3)-beta-L-Rha-(1->4)-alpha-D-GlcNAc-PP-Und <=> H+ + Bactoprenyl diphosphate + Escherichia coli serotype O:149 O antigen
  unnamed reaction, rxn57310; MetaCyc RXN-22300; not balanced as written (MI:C:25/H:36/N:2/O:16/R:1|CI:-1)
ATP + H+ + D-Valine <=> PPi + (D-valyl)adenylate
  unnamed reaction, rxn57311; MetaCyc RXN-22844
O2 + Reduced flavin + (S)-2-methylscoulerine <=> 2 H2O + H+ + Flavin + dihydroberbine
  unnamed reaction, rxn57312; MetaCyc RXN-20167
O2 + Arachidonate + Reduced flavin <=> H2O + H+ + Flavin + 9-HETE
  unnamed reaction, rxn57313; MetaCyc RXN-23420
Galactose + 2 Cytochromes-C-Oxidized <=> 2 H+ + 2 Cytochromes-C-Reduced + 3-dehydro-D-galactopyranose
  unnamed reaction, rxn57314; MetaCyc RXN-20684
H2O + Damaged-DNA-Pyrimidine <=> 5-Phospho-terminated-DNAs + 4-keto-2-pentenal + 3-Prime-Phosphate-Terminated-DNAs + Modified-Bases
  DNA-(apurinic or apyrimidinic site) lyase (Fpg type), rxn57315; MetaCyc RXN-21250; not balanced as written (CPDFORMERROR)
GDP-mannose + beta-D-Man-(1->3)-GlcNAc-PP-Und <=> GDP + H+ + alpha-D-Man-(1->2)-beta-D-Man-(1->3)-GlcNAc-PP-undecaprenol
  unnamed reaction, rxn57316; MetaCyc RXN-21867
Lipooligosaccharide + O-Antigens <=> H2O + Lipopolysaccharides
  O-antigen ligase, rxn57317; MetaCyc RXN-13611; not balanced as written (CPDFORMERROR)
5 GDP-mannose +  <=> 5 GDP + 5 H+ + [alpha-D-Man-(1->3)-alpha-D-Man-(1->2)-alpha-D-Man-(1->2)-alpha-D-Man-(1->2)-alpha-D-Man-(1->3)]n-alpha-D-Man-(1->3)-alpha-D-Man-(1->3)-alpha-D-Man-(1->3)-alphaGlcNAc-PP-Und
  unnamed reaction, rxn57318; MetaCyc RXN-22280; not balanced as written (MI:H:-1/R:1)
D-xylofuranose <=> Xylose
  unnamed reaction, rxn57319; dG'0 -0.7 +/- 0.1 kcal/mol (openTECR); MetaCyc RXN-22817
Prostaglandin D2 => 15-dehydro-13,14-dihydro-prostaglandin D2
  unnamed reaction, rxn57320; dG'0 -9.2 +/- 0.3 kcal/mol (eQuilibrator); MetaCyc RXN-23401
H2O + Oxaloacetate + glycolyl-CoA <=> CoA + H+ + 1,2-dihydroxypropane-1,2,3-tricarboxylate
  unnamed reaction, rxn57321; dG'0 -9.9 +/- 0.7 kcal/mol (eQuilibrator); MetaCyc RXN-21228
NADPH + 2 Cu2+ => NADP + H+ + 2 Cu(I)
  unnamed reaction, rxn57322; dG'0 -14.4 +/- 1.5 kcal/mol (dGPredictor); MetaCyc RXN3O-9888
NAD + PGA1 => NADH + H+ + 15-oxo-prostaglandin A1
  unnamed reaction, rxn57323; dG'0 6.4 +/- 0.3 kcal/mol (eQuilibrator); MetaCyc RXN-22264
6-Oxohexanoate + (1-deoxy-D-fructos-1-yl)amine => H2O + (6E)-6-{[(3S,4R,5R)-3,4,5,6-tetrahydroxy-2-oxohexyl]imino}hexanoate
  unnamed reaction, rxn57324; MetaCyc RXN-22801
NAD + Cathine <=> NADH + H+ + Cathinone
  unnamed reaction, rxn57325; dG'0 6.2 +/- 0.3 kcal/mol (eQuilibrator); MetaCyc RXN-9340
4alpha-methyl-cholesta-8-enol <=> 4-methylcholesta-8(14)-en-3-ol
  unnamed reaction, rxn57326; dG'0 0.0 +/- 0.0 kcal/mol (eQuilibrator); MetaCyc RXN-20118
H2O + 1,5-galactarolactone <=> H+ + D-Mucic acid
  unnamed reaction, rxn57327; dG'0 -4.7 +/- 0.6 kcal/mol (eQuilibrator); MetaCyc RXN-23374
NAD + (2S,4S)-4-Hydroxy-2,3,4,5-tetrahydrodipicolinate => H2O + NADH + H+ + Dipicolinate
  unnamed reaction, rxn57328; MetaCyc RXN-5041
PPi + (4-propyl-L-prolyl)adenylate => ATP + H+ + 4-propyl-L-proline
  unnamed reaction, rxn57329; MetaCyc RXN-21209
NAD + (3beta,9beta)-4alpha-demethyl-4alpha-carboxy-9,19-cyclolanost-24-en-3-ol <=> NADH + CO2 + 31-norcycloartenone
  unnamed reaction, rxn57330; MetaCyc RXN-21830
Sulfite + H2S + 2 an oxidized type I cytochrome c3 <=> H+ + H2S2O3 + 2 a reduced type I cytochrome c3
  unnamed reaction, rxn57331; MetaCyc RXN-8339
H2O + UDP-3-O-[(3R)-3-hydroxyhexanoyl]-N-acetyl-alpha-D-glucosamine <=> Acetate + UDP-3-O-[(3R)-3-hydroxy-hexadecanoyl]-alpha-D-glucosamine
  unnamed reaction, rxn57332; dG'0 -2.6 +/- 0.6 kcal/mol (eQuilibrator); MetaCyc RXN-22247
L-Alanine + D-Glucose <=> H2O + N-(1-deoxy-D-fructos-1-yl)-L-alanine
  unnamed reaction, rxn57333; MetaCyc RXN-22778
4beta-methyl-5alpha-cholest-7-en-3-one <=> 4alpha-Methyl-5alpha-cholest-7-en-3-one
  unnamed reaction, rxn57334; dG'0 0.0 +/- 0.0 kcal/mol (eQuilibrator); MetaCyc RXN-20094
S-Adenosyl-L-methionine + yaequinolone A2 <=> S-Adenosyl-homocysteine + H+ + quinolinone A
  unnamed reaction, rxn57335; MetaCyc RXN-23348
a [pre-mRNA] containing guanosine-adenosine pair <=> a 5'-hydroxy-guanosine-3'-[pre-mRNA] + a [pre-mRNA]-3'-adenosine-2',3'-cyclophosphate
  unnamed reaction, rxn57336; MetaCyc RXN-20034
Ox-Thioredoxin + a ResA protein with reduced cysteine residues <=> Red-Thioredoxin + a ResA protein with an internal disulfide bridge
  unnamed reaction, rxn57339; MetaCyc RXN-21406
ETR-Quinones + a [reduced DsbB protein] <=> ETR-Quinols + an [oxidized DsbB protein]
  unnamed reaction, rxn57345; MetaCyc RXN-20056
ATP + an L-amino acyl-L-threonyl dipeptide residue <=> ADP + Phosphate + H+ + a [protein]-(S,S)-2-(C-substituted-aminomethyl)-4-acyl-5-methyl-2-oxazoline
  unnamed reaction, rxn57346; MetaCyc RXN-21186
O2 + Indoleacetate => H2O2 + 2-[(3Z)-indol-3-ylidene]acetate
  unnamed reaction, rxn57350; MetaCyc RXN-21806
Sucrose + Alpha-D-Glucans <=> D-Fructose + Alternans
  unnamed reaction, rxn57351; MetaCyc 2.4.1.140-RXN; not balanced as written (MI:C:-6/H:-10/O:-5)
Acetyl-CoA + N-glycylclavaminate <=> CoA + H+ + N-acetylglycylclavaminate
  unnamed reaction, rxn57352; dG'0 -4.2 +/- 0.6 kcal/mol (eQuilibrator); MetaCyc RXN-22224
3 H2O + a peptidoglycan internal segment (mycobacteria) + a nascent peptidoglycan (mycobacteria) <=> 4 D-Alanine + a peptidoglycan with D,D cross-links  (mycobacteria)
  unnamed reaction, rxn57353; MetaCyc RXN-11031
proatranorin V => H2O + atranorin
  unnamed reaction, rxn57354; MetaCyc RXN-22760
3-hydroxypropanal dimer => 2 3-Hydroxypropanal
  unnamed reaction, rxn57355; MetaCyc RXN-20077
S-Adenosyl-L-methionine + microcin C intermediate 4 <=> 5-Methylthioadenosine + microcin C intermediate 5
  unnamed reaction, rxn57356; MetaCyc RXN-23329
S-Adenosyl-L-methionine + CPD-8581 <=> S-Adenosyl-homocysteine + H+ + Protein N6,N6-dimethyl-L-lysine
  unnamed reaction, rxn57357; MetaCyc RXN-20604, RXN-20605, RXN-20606, RXN-20607, RXN-20608, RXN-20609
O2 + Reduced flavin + 14alpha-formyl-4alpha-methyl-5alpha-cholesta-8,24-dien-3beta-ol <=> H2O + Formate + 2 H+ + Flavin + 4alpha-methyl-5alpha-cholesta-8,14,24-trien-3beta-ol
  unnamed reaction, rxn57358; MetaCyc RXN-21167
NAD + a long-chain (3S)-3-hydroxy-2-methylacyl-CoA <=> NADH + H+ + a long-chain 2-methyl-3-oxoacyl-CoA
  unnamed reaction, rxn57359; MetaCyc RXN-21784
H2O + alpha-D-Kdo-(2->4)-alpha-D-Kdo-(2->6)-lipid A (H. pylori) <=> Phosphate + alpha-D-Kdo-(2->4)-alpha-D-Kdo-(2->6)-dephospho-lipid A (H. pylori)
  unnamed reaction, rxn57360; dG'0 -2.1 +/- 0.4 kcal/mol (eQuilibrator); MetaCyc RXN2DNV-8
[ClbG aminomalonyltransferase]-aminomalonyl-L-serine + a holo [ClbK polyketide synthase] <=> apo-ACP
  unnamed reaction, rxn57361; MetaCyc RXN-21125; not balanced as written (MI:C:-20/H:-33/N:-5/O:-12/P:-1/R:-3/S:-1)
H+ + a malonyl-[CurB acyl-carrier protein] <=> CO2 + an acetyl-[CurB acyl-carrier protein]
  unnamed reaction, rxn57362; MetaCyc RXN-23039
O2 + 2 H+ + 2 FERROCYTOCHROME-B5 + isoavenasterol <=> 2 H2O + 2 FERRICYTOCHROME-B5 + 5-dehydroisoavenasterol
  unnamed reaction, rxn57363; MetaCyc RXN-22206
(L-alanyl)adenylate + a holo [ClbB polyketide synthase] <=> AMP + H+
  unnamed reaction, rxn57364; MetaCyc RXN-21106; not balanced as written (MI:C:-17/H:-32/N:-4/O:-9/P:-1/R:-2/S:-1|CI:-1)
7 NADPH + 15 H+ + 3 Malonyl-CoA + 3 Methylmalonyl-CoA + 3-amino-5-hydroxybenzoyl-[polyketide synthase] + a (2R)-2-methoxymalonyl-[acp] <=> 4 H2O + 7 NADP + 6 CoA + 7 CO2 + ACP + octaketide-[ansamitomycin PKS]
  unnamed reaction, rxn57365; MetaCyc RXN-22933; not balanced as written (CI:-2)
(8E)-3,5,7-trioxo-9-phenylnon-8-enoyl-[chalcome synthase] <=> Pinocembrin chalcone + a chalcone synthase
  unnamed reaction, rxn57366; MetaCyc RXN-20997
(pyruvoyl)adenylate + a holo-[pyruvoyl-carrier protein] <=> AMP + H+ + a pyruvoyl-[pyruvoyl-carrier protein]
  unnamed reaction, rxn57367; MetaCyc RXN-22852
O2 + Reduced flavin + (Z)-4-hydroxy-3-methylbut-2-enenitrile <=> H2O + H+ + Flavin + 4-hydroxy-3-(hydroxymethyl)-2-butenenitrile
  unnamed reaction, rxn57368; MetaCyc RXN-20865
H+ + 8beta-hydroxy germacrene A acid => H2O + inunolide
  unnamed reaction, rxn57369; MetaCyc RXN-20055
Red-Glutaredoxins + a [2-Cys peroxiredoxin] with a disulfide bond <=> Ox-Glutaredoxins + a [2-Cys peroxiredoxin] with reduced L-cysteine residues
  unnamed reaction, rxn57370; MetaCyc RXN-20688
NAD + 5,6-dihydroxycyclohexa-1,3-diene carboxylate => NADH + H+ + 2,3-Dihydroxybenzoate
  unnamed reaction, rxn57371; MetaCyc RXN-23303
ATP + 2 RH + a [HypC/HypD dimer]-Fe-CO2 <=> ADP + Phosphate + H+ + 2 Acceptor + [HypC/HypD dimer]-Fe-CO
  unnamed reaction, rxn57372; MetaCyc RXN-22647; not balanced as written (CPDFORMERROR)
NADP + Solasodine <=> NADPH + H+ + solasod-4-en-3-one
  unnamed reaction, rxn57373; dG'0 2.2 +/- 0.4 kcal/mol (eQuilibrator); MetaCyc RXN-20586
Malonyl-CoA + a holo [BryU acyl-carrier protein] <=> CoA
  unnamed reaction, rxn57374; MetaCyc RXN-20481; not balanced as written (MI:C:-17/H:-27/N:-3/O:-11/P:-1/R:-2/S:-1|CI:1)
2 NADPH + 5 H+ + a D-lactyl-[BryA polyketide synthase] + 3 a malonyl-[BryP acyl-carrier protein] <=> 2 NADP + 3 CO2 + 3 a holo [BryP acyl-carrier protein] + a (5R,7R,8R)-5,7,8-trihydroxy-3-oxononanoyl-[BryA polyketide synthase]
  unnamed reaction, rxn57375; MetaCyc RXN-20463
Vanillylamine + (4E)-6-methylhept-4-enoyl-CoA <=> CoA + H+ + nornorcapsaicin
  unnamed reaction, rxn57376; dG'0 -5.4 +/- 0.6 kcal/mol (eQuilibrator); MetaCyc RXN-21144
ATP + 3-{[(2S,3S,4S,5R)-2-amino-3,4,5,6-tetrahydroxyhexyl]amino}-5-hydroxybenzoyl-[acp] <=> ADP + H+ + 3-{[(2S,3S,4S,5R)-2-amino-3,4,6-trihydroxy-5-phosphohexyl]amino}-5-hydroxybenzoyl-[acp]
  unnamed reaction, rxn57377; MetaCyc RXN-20318
6 NADPH + 12 H+ + 2 Malonyl-CoA + 5 D-methylmalonyl-CoA + 7-(5-amino-3,6-dioxocyclohexa-1,4-dien-1-yl)-7-hydroxy-2,6-dimethyl-3,5-dioxoheptanoyl-[chaxamycin PKS] <=> 3 H2O + 6 NADP + 7 CoA + 7 CO2 + an undecaketide-[chaxamycin-PKS]
  unnamed reaction, rxn57378; MetaCyc RXN-20287
Propionyl-CoA + Pentanoyl-CoA <=> CoA + 3-oxo-2-propylpentanoyl-CoA
  unnamed reaction, rxn57379; MetaCyc RXN-21768
(8E,10E)-2,4,8,10-tetramethyl-11-(4-nitrophenyl)-3,5-dioxoundeca-8,10-dienoyl-[aureothin polyketide synthase] <=> demethylluteothin + a holo-[aureothin polyketide synthase]
  unnamed reaction, rxn57380; MetaCyc RXN-20208
UDP-N-acetylglucosamine + [alpha-D,D-Hep-(1->3)]3-alpha-D-Glu-(1->3)-[alpha-D-Glu-(1->6)]3-alpha-D,D-Hep-(1->3)-beta-L-Fuc-(1->3)-alpha-D-GlcNAc-diphospho-ditrans,octacis-undecaprenol <=> UDP + H+ + alpha-D-GlcNAc-(1->2)-[alpha-D,D-Hep-(1->3)]3-alpha-D-Glu-(1->3)-[alpha-D-Glu-(1->6)]3-alpha-D,D-Hep-(1->3)-beta-L-Fuc-(1->3)-alpha-D-GlcNAc-diphospho-ditrans,octacis-undecaprenol
  unnamed reaction, rxn57381; MetaCyc RXN2DNV-26
Proteins-with-incorrect-disulfides + a [reduced DsbC protein] <=> Protein-Red-Disulfides + an [oxidized DsbC protein]
  unnamed reaction, rxn57382; MetaCyc RXN-20016; not balanced as written (CPDFORMERROR)
UDP-glucose + a Cgs-linked beta-1,2-glucan <=> UDP + a cyclic beta-1,2-glucan
  unnamed reaction, rxn57383; MetaCyc RXN-22506; not balanced as written (MI:C:60/H:98/O:49/R:-1|CI:-1)
Carnitine + Arachidonyl-CoA <=> CoA + O-arachidonyl-L-carnitine
  unnamed reaction, rxn57384; dG'0 -0.7 +/- 0.4 kcal/mol (eQuilibrator); MetaCyc RXN-22185
monomethylarsino-diglutathione + an [arsenite methyltransferase] <=> 2 GSH + 2 H+ + a methylarsenite-[arsenite methyltransferase]
  unnamed reaction, rxn57385; MetaCyc RXN-22401
NADH-P-OR-NOP + 2 a ferrileghemoglobin <=> NAD-P-OR-NOP + 2 a ferroleghemoglobin
  unnamed reaction, rxn57386; MetaCyc LEGHEMOGLOBIN-REDUCTASE-RXN; not balanced as written (MI:-:2/H:-1|CI:-1)
H2O + H+ + 2 Malonyl-CoA + 1-Methylpyrrolinium => 2 CoA + 2 CO2 + 4-(1-methyl-2-pyrrolidinyl)-3-oxobutanoate
  unnamed reaction, rxn57387; MetaCyc RXN-22717
O2 + 2 H+ + 2 Reduced-ferredoxins + pyrrolomycin H <=> 2 H2O + 2 Oxidized-ferredoxins + dioxapyrrolomycin
  unnamed reaction, rxn57388; MetaCyc RXN-22091
Donor-H2 + Sulfurated-Sulfur-Acceptors + a carboxy-adenylated [sulfur-carrier protein with a C-terminal Gly-Gly] <=> AMP + H+ + Acceptor + Unsulfurated-Sulfur-Acceptors + a thiocarboxylated [sulfur-carrier protein with a C-terminal Gly-Gly]
  unnamed reaction, rxn57389; MetaCyc RXN-21736; not balanced as written (CPDFORMERROR)
Ethanol + a mycofactocinone <=> Acetaldehyde + a mycofactocinol
  unnamed reaction, rxn57390; MetaCyc RXN-11454
NAD + a 14-methylpentadecanoyl-[acp] <=> NADH + H+ + a (2E)-14-methylpentadec-2-enoyl-[acp]
  unnamed reaction, rxn57391; MetaCyc RXN-21704
L-1-PHOSPHATIDYL-ETHANOLAMINE + CPD-17523 <=> H+ + 2-Acylglycero-Phosphocholines + N-hexadecanoyl-1,2-diacyl-sn-glycero-3-phosphoethanolamine
  unnamed reaction, rxn57392; MetaCyc RXN-20568
R-3-hydroxystearoyl-ACPs + UDP-3-O-[(3R)-3-hydroxy-hexadecanoyl]-alpha-D-glucosamine <=> H+ + ACP + UDP-2-N-[(3R)-3-hydroxyoctadecanoyl]-3-O-[(3R)-3-hydroxyhexadecanoyl]-alpha-D-glucosamine
  unnamed reaction, rxn57393; MetaCyc RXNI-27
a (3R)-3-hydroxy-8-methylnonanoyl-[acp] <=> H2O + a (2E)-8-methylnon-2-enoyl-[acp]
  unnamed reaction, rxn57394; MetaCyc RXN-21687
H2O + a dodecanoyl-[acp domain within a fatty acid synthase] <=> H+ + ddca + a holo-[acyl carrier protein] domain within a fatty acid synthase
  unnamed reaction, rxn57395; MetaCyc RXN66-634
NADP + a (3R)-3-hydroxy-15-methylhexadecanoyl-[acp] <=> NADPH + H+ + a 15-methyl-3-oxohexadecanoyl-[acp]
  unnamed reaction, rxn57396; MetaCyc RXN-21670
2 NADPH + 3 H+ + Octanoyl-ACP + Aminomalonyl-PCP <=> H2O + 2 NADP + CO2 + ACP + (2S)-2-aminodecanoyl-[L-seryl-carrier protein ClbE]
  unnamed reaction, rxn57397; MetaCyc RXN-23363
Acceptor + precolibactin 16a <=> H+ + Donor-H2 + precolibactin 16b
  unnamed reaction, rxn57398; MetaCyc RXN-21102; not balanced as written (CPDFORMERROR)
H+ + Malonyl-CoA + a butanoyl-[acp domain within a fatty acid synthase] <=> CoA + CO2 + a 3-oxohexanoyl-[acp domain within a fatty acid synthase]
  unnamed reaction, rxn57399; MetaCyc RXN66-618
Malonyl-acyl-carrierprotein- + a 7-methyloctanoyl-[acp] <=> CO2 + ACP + a 9-methyl-3-oxodecanoyl-[acp]
  unnamed reaction, rxn57400; MetaCyc RXN-21654
(16R)-ent-kauran-16-ol => (16R)-ent-kauran-16,19-diol
  unnamed reaction, rxn57401; MetaCyc RXN-21749; not balanced as written (MI:O:1)
H2O + alpha-D-Kdo-(2->6)-PEtN-lipid A (H. pylori) => Phosphate + alpha-D-Kdo-(2->6)-4'-dephospho-1-PEtN-lipid A (H. pylori)
  unnamed reaction, rxn57402; dG'0 -4.4 +/- 0.4 kcal/mol (eQuilibrator); MetaCyc RXN2DNV-11
H2O + a (14S)-14-methylhexadecanoyl-[acp] <=> H+ + ACP + (14S)-14-methylhexadecanoate
  unnamed reaction, rxn57403; MetaCyc RXN-21638; not balanced as written (MI:C:-3/H:-4/N:-1/O:-1/R:-1|CI:-2)
R-3-Hydroxypalmitoyl-ACPs + UDP-2-acetamido-3-amino-2,3-dideoxy-alpha-D-glucopyranose <=> H+ + ACP + UDP-2-acetamido-2,3-dideoxy-3-{[(3R)-3-hydroxyhexadecanoyl]amino}-alpha-D-glucopyranose
  unnamed reaction, rxn57404; MetaCyc RXN2B4Q-48